Automatic matches of the figure's words to Homo sapiens gene names (unchecked): HGF, EGF, EGFR, MTOR

Caption: Possible scenarios for PanDrugs therapeutic candidates. PanDrugs proposes three potential types of druggable candidates. This includes: (1) direct targets, a gene that contributes to a disease phenotype and can be directly targeted by a drug; (2) drug-resistance biomarkers, a gene which genetic status is associated with a drug response from clinical or pre-clinical evidence but its protein product is not the direct target of the drug; and (3) pathway members, a targetable gene located downstream to the altered one. To illustrate this, tumors mutated in EGFR carrying MET amplifications will not respond to EGFR inhibitors (red). PanDrugs proposes as therapeutic strategy MET inhibitors and targeting MET downstream proteins (green) to drive tumor cell death
Paper: PanDrugs: a novel method to prioritize anticancer drug treatments according to individual genomic data. Elena Piñeiro-Yáñez, et al. Genome Med. 2018;10:41. PMC5977747, Fig. 2
Pathway figure: Possible scenarios for PanDrugs therapeutic candidates
